Operon: glyU
Organism: Escherichia coli K-12 MG1655
Source: RegulonDB 14.5
Location: 2998984-2999057, reverse strand
Promoter sequences: the transcription start is the capital letter

Genes in order:
1. glyU (b2864): tRNA-Gly(CCC)

Transcription units:
- glyU. Weak evidence.
- glyU, from promoter glyUp (sigma70), start -7 from glyU, sequence tcagcagtcagcagcgtggcacttgctaaggagagcgtaaggtttataatgccttacgcaTctcgaagcgggcgtagttca; activated by Fis. Unrated evidence.
